SBML model, repository sybila/bn-ck-analysis: B cell differentiation

Publication: PMID 26751566

A dynamic model for the regulatory network that controls terminal B cell differentiation

Compartments: extracellular; cytosol

Species
- CD40L [extracellular]: symbol S_1; fixed. CD40 ligand
- IL-2 [extracellular]: symbol S_4; fixed. Interleukin-2. Produced by T cells. Involved in Germinal Center maintenance and cell proliferation.
- IL-21 [extracellular]: symbol S_5; fixed. Interleukin 21, produced by T cells. Promotes terminal B cell differentiation to plasma cells.
- Ag [extracellular]: symbol S_7; fixed. Extracellular antigen
- IL-4 [extracellular]: symbol S_16; fixed. Interleukin 4, produced by T cells
- CD40 [cytosol]: symbol S_2; initial 0; levels 0-1. Costimulatory receptor expressed on B cell surface. Mediates the direct contact between B and T cells.
- ERK [cytosol]: symbol S_3; initial 0; levels 0-1. Serine/threonine kinase which acts as an essential component of the MAP kinase signal transduction pathway.
- STAT6 [cytosol]: symbol S_6; initial 0; levels 0-1. Signal transducer and activator of transcription 6
- AID [cytosol]: symbol S_8; initial 0; levels 0-1. Single-stranded DNA-specific cytidine deaminase. Involved in somatic hypermutation, gene conversion, and class-switch recombination in B-lymphocytes.
- Bcl6 [cytosol]: symbol S_9; initial 0; levels 0-1. B-cell CLL/lymphoma 6
- Blimp1 [cytosol]: symbol S_10; initial 0; levels 0-1. PR domain containing 1, with ZNF domain. Transcriptional repressor, drives the maturation of B-lymphocytes into Ig secreting cells.
- IL-4R [cytosol]: symbol S_11; initial 0; levels 0-1. Interleukin 4 receptor
- Pax5 [cytosol]: symbol S_12; initial 0; levels 0-1. Paired box protein Pax-5. Transcription factor, plays a key role in B cell differentiation.
- STAT5 [cytosol]: symbol S_13; initial 0; levels 0-1. Signal transducer and activator of transcription 5
- Irf4 [cytosol]: symbol S_14; initial 0; levels 0-1. Interferon regulatory factor 4.
- BCR [cytosol]: symbol S_15; initial 0; levels 0-1. B cell receptor
- IL-21R [cytosol]: symbol S_17; initial 0; levels 0-1. Interleukin 21 receptor.
- Bach2 [cytosol]: symbol S_18; initial 0; levels 0-1. BTB and CNC homology 1, basic leucine zipper transcription factor 2.Transcriptional regulator that acts as repressor or activator.
- IL-2R [cytosol]: symbol S_19; initial 0; levels 0-1. Interleukin 2 receptor
- STAT3 [cytosol]: symbol S_20; initial 0; levels 0-1. Signal transducer and activator of transcription 3
- XBP1 [cytosol]: symbol S_21; initial 0; levels 0-1. X-box-binding protein 1. Functions as a transcription factor during endoplasmic reticulum stress by regulating the unfolded protein response. Involved in antibody production by plasma cells.
- NF-kB [cytosol]: symbol S_22; initial 0; levels 0-1. Transcription factor involved in signal transduction.

Logical rules
- CD40 [cytosol]: level 1 if S_1 = 1; otherwise 0
   inputs: CD40L [extracellular] (activates)
   The CD40 node is activated by the input node CD40L simulating the direct contact of B with T cells mediated by the union of the CD40 receptor with its ligand CD40L.
- ERK [cytosol]: level 1 if S_15 = 1; otherwise 0
   inputs: BCR [cytosol] (activates)
   BCR cross-linking promotes ERK activation after Ag stimulation.
- STAT6 [cytosol]: level 1 if S_11 = 1; otherwise 0
   inputs: IL-4R [cytosol] (activates)
   Activation of the IL-4R receptor induces STAT6 in response to IL-4 stimulation.
- AID [cytosol]: level 1 if S_6 = 1 and not (S_10 = 1) or S_22 = 1 and not (S_10 = 1) and S_12 = 1; otherwise 0
   inputs: NF-kB [cytosol] (activates), Pax5 [cytosol] (inhibits), Blimp1 [cytosol] (inhibits), STAT6 [cytosol] (activates)
   AID node is positively regulated by the presence of Pax5 in response to CD40 and IL-4 signals, transduced by NF-kappaB and STAT6 respectively. AID is active only if its inhibitor Blimp1 is absent.
- Bcl6 [cytosol]: level 1 if S_13 = 1 and not (S_14 = 1 or S_3 = 1 or S_10 = 1) or S_6 = 1 and not (S_14 = 1 or S_3 = 1 or S_10 = 1) or S_9 = 1 and S_12 = 1 and not (S_14 = 1 or S_3 = 1 or S_10 = 1); otherwise 0
   inputs: Irf4 [cytosol] (inhibits), Pax5 [cytosol] (activates), Bcl6 [cytosol] (activates), ERK [cytosol] (inhibits), STAT5 [cytosol] (activates), Blimp1 [cytosol] (inhibits), STAT6 [cytosol] (activates)
   The node Bcl6 is induced in response to IL-2 and IL-4, transduced by STAT5 and STAT6 respectively. Its activation depends on the presence of Pax5, and on the mechanisms maintaining its own expression. Bcl6 node is repressed if either the nodes Blimp1, Irf4 or ERK are active.
- Blimp1 [cytosol]: level 1 if S_20 = 1 and not (S_18 = 1 or S_9 = 1 or S_12 = 1) or S_14 = 1 and (not (S_12 = 1) or not (S_9 = 1) or not (S_18 = 1)) and not (S_18 = 1 or S_9 = 1 or S_12 = 1) or S_3 = 1 and not (S_18 = 1 or S_9 = 1 or S_12 = 1); otherwise 0
   inputs: Irf4 [cytosol] (activates), Pax5 [cytosol] (inhibits), STAT3 [cytosol] (activates), Bcl6 [cytosol] (inhibits), ERK [cytosol] (activates), Bach2 [cytosol] (inhibits)
   Blimp1 is activated by Irf4 if all its inhibitors, Pax5, Bcl6 and Bach2 are inactive. Blimp1 is induced by Ag and IL-21 which are transduced by ERK and STAT3, respectively.
- IL-4R [cytosol]: level 1 if S_16 = 1; otherwise 0
   inputs: IL-4 [extracellular] (activates)
   The IL-4 input node induces the IL-4R node simulating the activation of the IL-4R receptor activation by the cytokine IL-4 required for GC differentiation.
- Pax5 [cytosol]: level 1 if S_12 = 1 and (S_12 = 1 or not (S_14 = 1)) and not (S_10 = 1 or S_3 = 1) or not (S_14 = 1 or S_12 = 1 or S_3 = 1 or S_10 = 1); otherwise 0
   inputs: Irf4 [cytosol] (inhibits), Pax5 [cytosol] (activates), ERK [cytosol] (inhibits), Blimp1 [cytosol] (inhibits)
   Pax5 is maintained active by low levels of Irf4 and possibly by a positive regulatory circuit with Ebf1 that plays a key role during early B cell differentiation, included as a positive autoregulatory interaction. Pax5 is inhibited if Blimp1 or ERK are present.
- STAT5 [cytosol]: level 1 if S_19 = 1; otherwise 0
   inputs: IL-2R [cytosol] (activates)
   Activation of the IL-2R receptor by IL-2 induces STAT5 activation.
- Irf4 [cytosol]: level 1 if S_14 = 1 and not (S_9 = 1) or S_22 = 1 or S_10 = 1 and not (S_9 = 1); otherwise 0
   inputs: Irf4 [cytosol] (activates), NF-kB [cytosol] (activates), Bcl6 [cytosol] (inhibits), Blimp1 [cytosol] (activates)
   Irf4 is induced in response to CD40L signals, transduced by the node NF-kappaB. Irf4 regulates its own activation and is positively regulated by Blimp1 if its inhibitor Bcl6 is off.
- BCR [cytosol]: level 1 if S_7 = 1; otherwise 0
   inputs: Ag [extracellular] (activates)
   BCR is activated and translocated by the presence of extracellular antigen inducing a intracellular signaling response
- IL-21R [cytosol]: level 1 if S_5 = 1; otherwise 0
   inputs: IL-21 [extracellular] (activates)
   The IL-21R receptor is induced by IL-21, a signal required for differentiation toward plasma cells.
- Bach2 [cytosol]: level 1 if S_12 = 1 and not (S_10 = 1); otherwise 0
   inputs: Pax5 [cytosol] (activates), Blimp1 [cytosol] (inhibits)
   Bach2 node is activated if its positive regulator Pax5 is active and the suppressor Blimp1 is absent.
- IL-2R [cytosol]: level 1 if S_4 = 1; otherwise 0
   inputs: IL-2 [extracellular] (activates)
   The IL-2R node is induced by the input node IL-2, simulating the activation of the IL-2R receptor by IL-2 stimulation, a signal involved in differentiation of germinal center B cells.
- STAT3 [cytosol]: level 1 if S_17 = 1; otherwise 0
   inputs: IL-21R [cytosol] (activates)
   IL-21 signals are transduced by STAT3, represented in the model as a positive interaction of the IL-21R receptor with STAT3.
- XBP1 [cytosol]: level 1 if S_10 = 1 and not (S_12 = 1); otherwise 0
   inputs: Pax5 [cytosol] (inhibits), Blimp1 [cytosol] (activates)
   XBP1 is activated by Blimp1 if the suppressor Pax5 is absent.
- NF-kB [cytosol]: level 1 if S_2 = 1; otherwise 0
   inputs: CD40 [cytosol] (activates)
   Activation of the CD40 receptor promotes the activation of the transcription factor NF-$\\kappa$B in response to CD40L stimulation.